piperazine derivatives biosynthetic gene cluster (FunBGCs FBGC00404)

Organism: Aspergillus flavus NRRL3357
Core enzymes: NRPS-like

Genes, in cluster order
- inbF (G4B84_011777; XP_041151251.1; 551 aa, -): major facilitator superfamily transporter InbF
- inbE (G4B84_011778; XP_041151252.1; 377 aa, -): alcohol dehydrogenase InbE
- inbA (G4B84_011779; XP_041151253.1; 1029 aa, +): NRPS-like carboxylic acid reductase InbA
- G4B84_011780 (XP_041151254.1; 267 aa, +): methyltransferase G4B84_011780
- inbC (G4B84_011781; XP_041151255.1; 503 aa, -): cytochrome P450 monooxygenase InbC
- inbB (G4B84_011782; XP_041151256.1; 335 aa, +): short-chain dehydrogenase/reductase InbB

References: PMID 23281040, doi:10.1002/anie.201207456